Organism: Thermobifida fusca (strain YX)

Member: Acyl carrier protein, gene acpP (Tfu_1975), UniProt Q47NG1
  Location: Cytoplasm
  Function: Carrier of the growing fatty acid chain in fatty acid biosynthesis.
  Evidence for the pathway: by sequence model

Pathway: fatty acid biosynthesis (lipid metabolism) in Thermobifida fusca (strain YX).
